EC 3.4.11.9: Xaa-Pro aminopeptidase (BRENDA) (part 5 of 7)
Reaction: release of any N-terminal amino acid, including proline, that is linked to proline, even from a dipeptide or tripeptide

Function (continued):
- physiological function (eukaryotic aminopeptidase P1 (APP1) is a cytosolic exopeptidase that preferentially removes amino acids from the N-terminus of peptides possessing a penultimate N-terminal proline residue. The enzyme has an important role in the catabolism of proline containing peptides since peptide bonds adjacent to the imino acid proline are resistant to cleavage by most peptidases, role for APP-1 is in the breakdown of imino-peptides generated during protein catabolism); Caenorhabditis elegans [Iyer 2015]
- physiological function (peptide recycling, the process by which cellular proteins are broken down to single amino acid residues, is critical to parasite survival. In blood-stage malaria parasites, two major processes are responsible for peptide turnover: proteasomal (within the cytosol) and vacuolar (in the specialized digestive food vacuole). The vacuolar pathway is responsible for the digestion of 60-80% of host cell hemoglobin, which is imported into the digestive vacuole and degraded into free amino acids. This process is absolutely necessary for parasite growth and development. The final step of peptide turnover, the removal of N-terminal amino acids from short polypeptide chains, is catalyzed by a panel of aminopeptidases, which work in concert according to different substrate specificities, to complete protein digestion. During the blood stage, the parasites utilise a proteolytic cascade to digest host hemoglobin, which produces free amino acids absolutely necessary for parasite growth and reproduction. The enzymes required for hemoglobin digestion are therefore attractive therapeutic targets. The final step of the cascade is catalyzed by several metalloaminopeptidases, including aminopeptidase P (APP)); Plasmodium falciparum [Drinkwater 2016]

Localisation:
- isoforms of the human enzyme include the cytosolic (hcAMPP) and membrane-bound (hmAMPP) aminopeptidase P, encoded by XPNPEP1 and XPNPEP2 genes, and a third hypothetical isoform thought to be present in mitochondrial and cytosolic localizations; Homo sapiens [Chang 2018]
- cytoplasm; Lactococcus lactis, Mycobacterium tuberculosis [Mc Donnell 1997, Are 2018]
- cytosol; Rattus norvegicus, Homo sapiens, Caenorhabditis elegans, Drosophila melanogaster, Solanum lycopersicum, Plasmodium falciparum, Toxoplasma gondii [Harbeck 1991, Cottrell 2000a, Laurent 2001, Kulkarni 2002, Hauser 2001, Dalal 2007, Li 2008, Ragheb 2009, Iyer 2015, Drendel 2017, Yang 2016, Chang 2018]
- extracellular (plasma); Homo sapiens [Adam 2002]
- food vacuole; Plasmodium falciparum [Ragheb 2009]
- membrane; Homo sapiens [Molinaro 2005, Duan 2009]
- membrane (attached to the membranes via a glycosylphosphatidylinositol anchor); Bos taurus, Rattus norvegicus [Simmons 1992, Matsumoto 1995]
- membrane (bound); Sus scrofa [Cottrell 2000b]
- membrane (membrane-bound); Homo sapiens [Cordova 2016]
- microsome (membrane-bound); Rattus norvegicus [Orawski 1995]
- mitochondrion; Danio rerio, Homo sapiens [OToole 2010]
- plasma membrane (XPNPEP2 is glycophosphatidylinositol (GPI) anchored on the cytosolic side of the plasma membrane); Homo sapiens [Drendel 2017]
- soluble (mutant form with translational stop codon at position 658); Homo sapiens [Molinaro 2005]
- vacuole; Plasmodium falciparum [Dalal 2007]

Source tissue:
- developmentally regulated; Drosophila melanogaster [Kulkarni 2002]
- enzyme is expressed through the asexual erythrocytic cycle; Plasmodium falciparum [Dalal 2007]
- 786-O cell; Homo sapiens [Drendel 2017]
- adrenal gland; Rattus norvegicus [Holtzman 1987]
- adrenal medulla; Bos taurus [Vanhoof 1992]
- bladder; Rattus norvegicus [Holtzman 1987]
- blood; Homo sapiens [Doria 2008]
- blood plasma; Homo sapiens [La Corte 2008]
- brain; Rattus norvegicus [Holtzman 1987, Harbeck 1991]
- brain (adult fly, high level); Drosophila melanogaster [Kulkarni 2002]
- breast cancer cell; Homo sapiens [Cordova 2016]
- epididymis; Rattus norvegicus [Holtzman 1987]
- gut (adult fly); Drosophila melanogaster [Kulkarni 2002]
- heart; Rattus norvegicus [Holtzman 1987]
- Hep-G2 cell; Homo sapiens [La Corte 2008]
- ileum; Rattus norvegicus [Holtzman 1987]
- intestine; Rattus norvegicus [Stockel-Maschek 2005]
- intestine (brush border membrane); Rattus norvegicus [Lasch 1988, Matsumoto 1995]
- intestine (expression of GFP-fusion protein); Caenorhabditis elegans [Laurent 2001]
- intestine (small inestinal epithelial cell); Rattus norvegicus [Matsumoto 1995]
- kidney; Rattus norvegicus, Homo sapiens [Harada 1989, Holtzman 1987, OToole 2010]
- kidney (brush border membrane); Sus scrofa [Lloyd 1996]
- kidney (cortex); Sus scrofa [Hooper 1990, Lloyd 1993]
- kidney (microvillar membrane); Homo sapiens, Sus scrofa [Hooper 1988]
- kidney cancer cell (upregulation of Xaa-Pro aminopeptidase-1, XPNPEP-1, in renal cell carcinoma from von Hippel-Lindau patients, and a strong decrease of XPNPEP-2, quantitative proteomic analysis, overview); Homo sapiens [Drendel 2017]
- leukocyte; Homo sapiens [Cottrell 2000a]
- liver; Rattus norvegicus [Holtzman 1987]
- lung; Rattus norvegicus, Bos taurus [Holtzman 1987, Fleminger 1982, Orawski 1995, Simmons 1992, Orawski 1987, Ryan 1994]
- lung (enriched in caveolae on the luminal surface of pulmonary vascular endothelium. Lung vascular targeting is assessed using a human/mouse chimeric monoclonal antibody (833c) against APP); Rattus norvegicus [Chrastina 2010]
- MCF-7 cell; Homo sapiens [Cordova 2016]
- muscle; Rattus norvegicus [Holtzman 1987]
- ovary; Rattus norvegicus [Holtzman 1987]
- ovary (adult fly); Drosophila melanogaster [Kulkarni 2002]
- ovary (the enzyme colocalizes with collagens Col3 and Col4 in fetal ovaries around the germ cells, GCN, and along the ovigerous cords); Rattus norvegicus [Banu 2015]
- pancreas; Rattus norvegicus [Holtzman 1987]
- pharynx (expression of GFP-fusion protein); Caenorhabditis elegans [Laurent 2001]
- plasma (low activity in patients with angio-oedema); Homo sapiens [Adam 2002]
- platelet; Homo sapiens [Cottrell 2000a]
- renal cell carcinoma cell line; Homo sapiens [Drendel 2017]
- serum; Rattus norvegicus, Homo sapiens [Harada 1989, Holtzman 1987, Fleminger 1982]
- serum (low activity); Rattus norvegicus [Holtzman 1987]
- skin; Homo sapiens [Kim 2000]
- spleen; Rattus norvegicus [Holtzman 1987]
- stomach; Rattus norvegicus [Holtzman 1987]
- testis; Rattus norvegicus [Holtzman 1987]
- testis (adult fly); Drosophila melanogaster [Kulkarni 2002]
- thymus; Rattus norvegicus [Holtzman 1987]
- trachea; Mus musculus [Sakamoto 2005]

Post-translational modification:
- glycoprotein; Sus scrofa [Cottrell 2000b]
- glycoprotein (secreted enzyme mutant with translational stop codon at position 658, N-glycosylated); Homo sapiens [Molinaro 2005]
- side-chain modification; Sus scrofa [Hooper 1988]
- side-chain modification (glycoprotein); Cavia porcellus [Ryan 1992]
- side-chain modification (glycoprotein, contains up to 25% of N-linked sugar); Sus scrofa [Hooper 1990]
- side-chain modification (the enzyme contains at least 17% N-linked carbohydrate); Rattus norvegicus [Orawski 1995]
- side-chain modification (the enzyme is anchored to the membrane via a covalently attached glycosyl-phosphatidylinositol moiety); Homo sapiens [Hooper 1988]
- side-chain modification (the enzyme is attached to the membranes via a glycosylphosphatidylinositol anchor); Bos taurus, Rattus norvegicus [Simmons 1992, Matsumoto 1995]

Variants:
- construction of chimeric enzymes th-sl cAPP, in which half of the N-terminal domain is derived from Streptomyces costaricanus and the rest is Streptomyces lividans isoform II and sl-th cAPP, in which half of the N-terminal domain is Streptomyces lividans isoform II and the rest is Streptomyces costaricanus. Both chimera are activated by Zn2+. Th-sl cAPP and sl-th cAPP, respectively, form a tetramer and a dimer. The pH dependence and pKa values of th-sl cAPP were almost identical to those of Streptomyces costaricanus. In contrast, sl-th cAPP showed curves and pKa values that resembled those of Streptomyces lividans isoform II; Streptomyces lividans [Arima 2008]
- construction of chimeric enzymes th-sl cAPP, in which half of the N-terminal domain is derived from Streptomyces costaricanus and the rest is Streptomyces lividans isoform II and sl-th cAPP, in which half of the N-terminal domain is Streptomyces lividans isoform II and the rest is Streptomyces costaricanus. Both chimera are activated by Zn2+. Th-sl cAPP and slth cAPP, respectively, form a tetramer and a dimer. The pH dependence and pKa values of th-sl cAPP are almost identical to those of Streptomyces costaricanus. In contrast, sl-th cAPP shows curves and pKa values that resemble those of Streptomyces lividans isoform II; Streptomyces murinus [Arima 2008]
- deletion of TgAPP gene in the parasite through a CRISPR/Cas9 system; Toxoplasma gondii [Yang 2016]
- design of an aminopeptidase P (APaseP) targeting tissue-specific construct conjugated to a homing peptide for selective binding to human breast-derived cancer cells. Homing peptides are short amino acid sequences derived from phage display libraries that have the unique property of localizing to specific organs. The molecular construct allows for tissue-specific drug delivery, by binding to APaseP in the vascular endothelium. The breast homing peptide is a cyclic nine-amino-acid peptide with the sequence CPGPEGAGC, referred to as PEGA. The PEGA peptide and similar peptide conjugates distribute to human breast tissue xenograft specifically and evaluate the interaction with the membrane-bound proline-specific APaseP by binding studies. In vivo localization of the breast tissue specific conjugate in a breast cancer xenograft mouse model, established by implanting enzyme-expressing human breast adenocarcinoma cell line MCF-7 in nude mice with estrogen supplementation; Homo sapiens [Cordova 2016]
- downregulation of XPNPEP1 in 786-O cells by stable transduction with small-hairpin (sh)RNAs; Homo sapiens [Drendel 2017]
- kinetic analysis of MnCl2 activation of wild-type, Y527F and R535A hcAMPPs; Homo sapiens [Chang 2018]
- partial or complete deletion of N-terminal domain, complete loss of enzymic activity; Escherichia coli [Zheng 2005]
- D260A (MnA is bound at the active site, but the MnB site is empty. Loss of catalytic activity); Escherichia coli [Graham 2006]
- D260A (no enzymic activity); Escherichia coli [Graham 2006]
- D271A (no atoms of Mn(II) are bound at the active site. Loss of catalytic activity); Escherichia coli [Graham 2006]
- D271A (no enzymic activity); Escherichia coli [Graham 2006]
- D449A (site-directed mutagenesis, inactive mutant); Sus scrofa [Cottrell 2000b]
- D449N (site-directed mutagenesis, inactive mutant); Sus scrofa [Cottrell 2000b]
- D460A (site-directed mutagenesis, inactive mutant); Sus scrofa [Cottrell 2000b]
- D460N (site-directed mutagenesis, inactive mutant); Sus scrofa [Cottrell 2000b]
- D53A (site-directed mutagenesis, mutant D53A is significantly less active than the wild-type protein toward Xaa-Pro-Ala tripeptides); Deinococcus radiodurans [Are 2018]
- E383A (both Mn-(II) atoms are present in the active site, but the bridging solvent molecule is located significantly farther from the metals than in wild-type. Loss of catalytic activity); Escherichia coli [Graham 2006]
- E383A (crystallization data. One of the two metal sites is only partially occupied); Escherichia coli [Graham 2008]
- E383A (no enzymic activity); Escherichia coli [Graham 2006]
- E41A (the mutant maintains 91% of the wild type activity and demonstrates that the acidic residue, which is considered as a stabilizing factor in the protonation of catalytic residue His498, plays only a marginal role in catalysis); Homo sapiens [Li 2008]
- E554A (site-directed mutagenesis, inactive mutant); Sus scrofa [Cottrell 2000b]
- E554Q (site-directed mutagenesis, inactive mutant); Sus scrofa [Cottrell 2000b]
- E568A (site-directed mutagenesis, inactive mutant); Sus scrofa [Cottrell 2000b]
- E568Q (site-directed mutagenesis, low expression level in COS-1 cells, inactive mutant); Sus scrofa [Cottrell 2000b]
- E588A (site-directed mutagenesis, 66% remaining activity compared to the wild-type enzyme with substrate bradykinin); Sus scrofa [Cottrell 2000b]
- E588Q (site-directed mutagenesis, 83% remaining activity compared to the wild-type enzyme with substrate bradykinin); Sus scrofa [Cottrell 2000b]
- H193A (site-directed mutagenesis, inactive mutant, the mutant shows 4fold reduced activity compared to the wild-type); Deinococcus radiodurans [Are 2018]
- H243A (crystallization data. Mutant is capable of binding the substrate L-Val-L-Pro-L-Leu); Escherichia coli [Graham 2008]
- H243A (loss of catalytic acitivity. H243 stabilizes substrate binding); Escherichia coli [Graham 2006]
- H243A (no enzymic activity); Escherichia coli [Graham 2006]
- H281A (site-directed mutagenesis, the H281A mutation leads to 10fold reduction in the activity compared to wild-type possibly because of poor substrate binding); Deinococcus radiodurans [Are 2018]
- H350A (loss of catalytic activity. H350 forms part of a hydrophobic binding pocket that gives the enzym its proline specificity); Escherichia coli [Graham 2006]
- H350A (reduced enzymic activity); Escherichia coli [Graham 2006]
- H354A (MnB is present at the active site at less than full occupancy, and a water molecule occupies the MnA site. Loss of catalytic activity); Escherichia coli [Graham 2006]
- H354A (no enzymic activity); Escherichia coli [Graham 2006]
- H361A (crystallization data. Mutant has residual catalytic activity); Escherichia coli [Graham 2008]
- H361A (loss of catalytic activity); Escherichia coli [Graham 2006]
- H361A (no enzymic activity); Escherichia coli [Graham 2006]
- H429K (site-directed mutagenesis, inactive mutant); Sus scrofa [Cottrell 2000b]
- H429L (site-directed mutagenesis, inactive mutant); Sus scrofa [Cottrell 2000b]
- H519K (site-directed mutagenesis, 2.3% remaining activity compared to the wild-type enzyme with substrate bradykinin, increased Km, reduced kcat); Sus scrofa [Cottrell 2000b]
- H519L (site-directed mutagenesis, 73.8% remaining activity compared to the wild-type enzyme with substrate bradykinin, increased Km); Sus scrofa [Cottrell 2000b]
- H523K (site-directed mutagenesis, inactive mutant); Sus scrofa [Cottrell 2000b]
- H523L (site-directed mutagenesis, inactive mutant); Sus scrofa [Cottrell 2000b]
- H532K (site-directed mutagenesis, inactive mutant); Sus scrofa [Cottrell 2000b]
- H532L (site-directed mutagenesis, very low expression level in COS-1 cells, protein degradation, inactive mutant); Sus scrofa [Cottrell 2000b]
- R153A (enzymic activity similar to wild-type); Escherichia coli [Jao 2006]
- R153L (enzymic activity similar to wild-type); Escherichia coli [Jao 2006]
- R153L/R370L (decrease in Km-value); Escherichia coli [Jao 2006]
- R153W (enzymic activity similar to wild-type); Escherichia coli [Jao 2006]
- R153W/R370L (decrease in Km-value); Escherichia coli [Jao 2006]
- R298A (site-directed mutagenesis); Deinococcus radiodurans [Are 2018]
- R370L (enzymic activity similar to wild-type); Escherichia coli [Jao 2006]
- R404A (decrease both in KM- and kcat-value); Escherichia coli [Jao 2006]
- R404K (decrease in kcat-value); Escherichia coli [Jao 2006]
- R535A (site-directed mutagenesis, the mutant enzyme shows reduced kcat and Km compared to the wild-type enzyme. The respective levels of activity restoration are determined to be 86%, 31%, 16%, and 10% for guanidine hydrochloride, methylguanidine, aminoguanidine and N-ethyl-guanidine); Homo sapiens [Chang 2018]
- R55A (site-directed mutagenesis, mutant R55A is significantly less active than the wild-type protein toward Xaa-Pro-Ala tripeptides); Deinococcus radiodurans [Are 2018]
- W477E (the mutant, designed to block dimer formation, shows only 6% of the wild type activity); Homo sapiens [Li 2008]
- W88L (enzymic activity similar to wild-type); Escherichia coli [Jao 2006]
- Y387F (decrease in kcat-value); Escherichia coli [Jao 2006]
- Y527F (site-directed mutagenesis, the mutant enzyme shows reduced kcat and Km compared to the wild-type enzyme); Homo sapiens [Chang 2018]
- Y56A (site-directed mutagenesis, mutant Y56A is significantly less active than the wild-type protein toward Xaa-Pro-Ala tripeptides); Deinococcus radiodurans [Are 2018]

Subunits:
- APP-1 is a dimer that uses dinuclear zinc at the active site. The two protomers (MolA and MolB) are held together mainly via hydrophobic interactions. Interfacing residues run along the entire length of the dimer with each subunit contributing 54 residues to the dimer interface; Caenorhabditis elegans [Iyer 2015]
- crystallographic coordinates show a monomer on a pseudo-homodimer array on the asymmetric unit that resembles the quaternary structure of the M24B dimeric family and suggests a homodimeric aminopeptidase P-like enzyme as a likely ancestor. TvMP50 has a modified N-terminal region compared with other Xaa-Pro aminopeptidases/prolidases with three-dimensional structures. The formation of the standard dimer is structurally unstable in aqueous solution, and a comparably reduced number of hydrogen bridges and lack of saline bridges are found between subunits A/B, which explain why TvMP50 portrays monomeric functionality; Trichomonas vaginalis [Arreola 2018]
- interaction of the subunits can not be disrupted by 2-mercaptoethanol, 1 M NaCl, 1% Triton X-100, and 4 mM CHAPS; Homo sapiens [Cottrell 2000a]
- non-reducing conditions, SDS-PAGE; Sus scrofa [Hooper 1990]
- pressures up to 200 MPa result in a structurally molten globule-like state where PepX maintains its secondary structure but the tertiary structure is substantially affected and enzyme activity increases. Both secondary and tertiary structures are affected severely by higher pressures (450 MPa), which reduce enzyme activity; Streptococcus thermophilus [Giannoglou 2018]
- the recombinant enzyme exists as a monomer in solution, tetrameric oligomerization is observed in crystal packing. The monomer structure displays a two-domain organization where the N-domain (1-175) is composed of a mainly parallel beta-sheet core (B1-B6) flanked by seven alpha helices (A-G). In contrast, the catalytic C-domain (176-444) adopts a conserved pita-bread fold wth six beta sheets (B7-B12) in antiparallel configuration. This pita-bread fold is commonly found in N-terminal amido-, imido-, and amidino-scissile bond-cleaving enzymes, and serves as a structural basis for the metal-dependent catalysis; Pseudomonas aeruginosa [Peng 2017]
- the reported X-ray structure of hcAMPP depicts a homodimer with each subunit containing an N-terminal domain, a middle domain, and a C-terminal catalytic domain, two active site divalent metal ions. Dimerization is mediated by the N-terminal domain and Trp477, and conservation of the key active site residues including Asp415, Asp426, His489, Glu523, Glu537, His395, His485, and His498; Homo sapiens [Chang 2018]
- three-dimensional modeling of the Synechocystis sp. PCC6803 PepP protein, overview; Synechocystis sp. PCC 6803 [Baik 2018]
- x * 105000, recombinant GST-fusion protein, SDS-PAGE; Solanum lycopersicum [Hauser 2001]
- x * 39714, calculated; Thermococcus onnurineus NA1 [Lee 2006]
- x * 71000, recombinant His-tagged enzyme, SDS-PAGE; Drosophila melanogaster [Kulkarni 2002]
- x * 71000, recombinant His-tagged fusion protein, SDS-PAGE, x * 68000, W03G9.4 protein, SDS-PAGE; Caenorhabditis elegans [Laurent 2001]
- x * 72000, recombinant enzyme, SDS-PAGE; Homo sapiens [Chang 2018]
- x * 81500 + x * 89000, SDS-PAGE; Cavia porcellus [Ryan 1992]
- x * 90000, SDS-PAGE; Rattus norvegicus [Orawski 1995]
- x * 91000, reducing conditions, SDS-PAGE; Sus scrofa [Hooper 1990]
- x * 91000, wild-type enzyme, SDS-PAGE; Sus scrofa [Cottrell 2000b]
- dimer (2 * 52000, gel filtration, the enzyme exists in a rapid equilibrium between monomer and dimer. The dimer, not monomer, is the active species of the enzyme with loop dynamics at the dimer interface playing an important role in activity. Dynamics of Icp55 protein between two conformations of dimer are found to be important for activity of the enzyme); Saccharomyces cerevisiae [Singh 2019]
- dimer (2 * 71000, recombinant enzyme, SDS-PAGE); Homo sapiens [Cottrell 2000a]
- hexamer (arranged in 2 types of tetramers, one tetramer comprises 4 crystallographically independent subunits, while the other tetramer comprises 2 pairs of subunits related by a crystallographic 2fold axis); Escherichia coli [Graham 2003]
- homodimer (2 * 37100, SDS-PAGE); Deinococcus radiodurans [Are 2018]
- homodimer (2 * 38700, SDS-PAGE); Mycobacterium tuberculosis [Are 2018]
- homodimer (2 * 39600, SDS-PAGE); Escherichia coli [Are 2018]
- homodimer (2 * 69000, recombinant His-tagged enzyme, SDS-PAGE); Aspergillus oryzae [Matsushita-Morita 2017]
- homodimer (2 * 70000, X-ray crystallography); Homo sapiens [Li 2008]
- homodimer (2 * 71977, recombinant His-tagged enzyme without the start Met, mass spectrometry); Caenorhabditis elegans [Iyer 2015]
- homodimer (2 * 73000, SDS-PAGE); Plasmodium falciparum [Ragheb 2009]
- homodimer (2 * 86000, SDS-PAGE); Streptococcus thermophilus [Giannoglou 2018]
- homodimer (the enzyme structure shows a homodimer associated by an extensive interface between the catalytic domains (domain III) of both monomers. The active site is internally located at the junction of the three domains and shows a di-metal coordination consistent with the presence of two catalytic manganese ions); Plasmodium falciparum [Drinkwater 2016]
- monomer (1 * 40000, SDS-PAGE); Lactococcus lactis [Mc Donnell 1997]
- monomer (1 * 50000, about, mass spectrometry); Trichomonas vaginalis [Arreola 2018]
- monomer (1 * 52000, the enzyme exists in a rapid equilibrium between monomer and dimer. The dimer, not monomer, is the active species of the enzyme); Saccharomyces cerevisiae [Singh 2019]
- tetramer (4 * 50000, SDS-PAGE); Escherichia coli [Yoshimoto 1988b]
- tetramer (4 * 55000, SDS-PAGE); Streptomyces murinus [Arima 2008]
- tetramer (SDS-PAGE, 4* 60000); Streptomyces lavendulae [Nandan 2014]
- tetramer (the monomers are arranged as a dimer with an extended loop contributing to the active site of the adjacent subunit and an average interface area of approximately 2050.9 A2 per subunit. The dimer-of-dimers results in an 815.6 A2 buried area per subunit); Pseudomonas aeruginosa [Peng 2017]
- tetramer (x * 95000, reducing conditions, SDS-PAGE); Bos taurus [Simmons 1992]

References:
[Harada 1989] Harada, M.; Mogi, M.; Fukasawa, K.; Fukasawa, F.M. High-performance liquid chromatographic determination of aminopeptidase P activity in Fischer F344 rat serum and kidney (1989), J. Chromatogr., 493, 176-181.
[Yoshimoto 1988b] Yoshimoto, T.; Murayama, N.; Honda, T.; Tone, H.; Tsuru, D. Cloning and expression of aminopeptidase P gene from Escherichia coli HB101 and characterization of expressed enzyme (1988), J. Biochem., 104, 93-97.
[Hooper 1988] Hooper, N.M.; Turner, A.J. Ectoenzymes of the kidney microvillar membrane. Aminopeptidase P is anchored by a glycosyl-phosphatidylinositol moiety (1988), FEBS Lett., 229, 340-344.
[Lasch 1988] Lasch, J.; Koelsch, R.; Steinmetzer, T.; Neumann, U.; Demuth, H.U. Enzymic properties of intestinal aminopeptidase P: a new continuous assay (1988), FEBS Lett., 227, 171-174.
[Holtzman 1987] Holtzman, E.J.; Pillay, G.; Rosenthal, T.; Yaron, A. Aminopeptidase P activity in rat organs and human serum (1987), Anal. Biochem., 162, 476-481.
[Ryan 1992] Ryan, J.W.; Valido, F.; Berryer, P.; Chung, A.Y.K.; Ripka, J.E. Purification and characterization of guinea pig serum aminoacylproline hydrolase (aminopeptidase P) (1992), Biochim. Biophys. Acta, 1119, 140-147.
[Mc Donnell 1997] Mc Donnell, M.; Fitzgerald, R.; Fhaolain, I.N.; Jennings, P.V.; O'Cuinn, G. Purification and characterization of aminopeptidase P from Lactococcus lactis subsp. cremoris (1997), J. Dairy Res., 64, 399-407.
[Fleminger 1982] Fleminger, G.; Carmel, A.; Goldenberg, D.; Yaron, A. Fluorogenic substrates for bacterial aminopeptidase P and its analogs detected in human serum and calf lung (1982), Eur. J. Biochem., 125, 609-615.
[Orawski 1995] Orawski, A.T.; Simmons, W.H. Purification and properties of membrane-bound aminopeptidase P from rat lung (1995), Biochemistry, 34, 11227-11236.
[Hooper 1990] Hooper, N.M.; Hryszko, J.; Turner, A.J. Purification and characterization of pig kidney aminopeptidase P. A glycosyl-phosphatidylinositol-anchored ectoenzyme (1990), Biochem. J., 267, 509-515.
[Simmons 1992] Simmons, W.H.; Orawski, A.T. Membrane-bound aminopeptidase P from bovine lung. Its purification, properties, and degradation of bradykinin (1992), J. Biol. Chem., 267, 4897-4903.
[Harbeck 1991] Harbeck, H.T.; Mentlein, R. Aminopeptidase P from rat brain. Purification and action on bioactive peptides (1991), Eur. J. Biochem., 198, 451-458.
[Lloyd 1996] Lloyd, G.S.; Hryszko, J.; Hooper, N.M.; Turner, A.J. Inhibition and metal ion activation of pig kidney aminopeptidase P. Dependence on nature of substrate (1996), Biochem. Pharmacol., 52, 229-236.
[Orawski 1987] Orawski, A.T.; Susz, J.P.; Simmons, W.H. Aminopeptidase P from bovine lung: solubilization, properties, and potential role in bradykinin degradation (1987), Mol. Cell. Biochem., 75, 123-132.
[Lloyd 1993] Lloyd, G.S.; Habgood, N.T.; Hooper, N.M.; Turner, A.J. Aminopeptidase P: immunoaffinity purification and molecular characterisation (1993), Biochem. Soc. Trans., 236S, 21.
[Vanhoof 1992] Vanhoof, G.; de Block, J.; de Meester, I.; Scharpe, S.; de Potter, W.P. Localization and characterization of aminopeptidase P in bovine adrenal medulla (1992), Neurochem. Int., 21, 203-208.
[Matsumoto 1995] Matsumoto, H.; Erickson, R.H.; Kim, Y.S. Localization and characterization of rat small intestinal aminopeptidase P and its role in prolyl peptide digestion (1995), J. Nutr. Biochem., 6, 104-110.
[Ryan 1994] Ryan, J.W.; Berryer, P.; Chung, A.Y.K.; Sheffy, D.H. Characterization of rat pulmonary vascular aminopeptidase P in vivo: role in the inactivation of bradykinin (1994), J. Pharmacol. Exp. Ther., 269, 941-947.
[Graham 2003] Graham, S.C.; Lee, M.; Freeman, H.C.; Guss, J.M. An orthorhombic form of Escherichia coli aminopeptidase P at 2.4 A resolution (2003), Acta Crystallogr. Sect. D, 59, 897-902.
[Cottrell 2000a] Cottrell, G.S.; Hooper, N.M.; Turner, A.J. Cloning, expression, and characterization of human cytosolic aminopeptidase P: a single manganese(II)-dependent enzyme (2000), Biochemistry, 39, 15121-15128.
[Cottrell 2000b] Cottrell, G.S.; Hyde, R.J.; Lim, J.; Parsons, M.R.; Hooper, N.M.; Turner, A.J. Identification of critical residues in the active site of porcine membrane-bound aminopeptidase P (2000), Biochemistry, 39, 15129-15135.
[Laurent 2001] Laurent, V.; Brooks, D.R.; Coates, D.; Isaac, R.E. Functional expression and characterization of the cytoplasmic aminopeptidase P of Caenorhabditis elegans (2001), Eur. J. Biochem., 268, 5430-5438.
[Kulkarni 2002] Kulkarni, G.V.; Deobagkar, D.D. A cytosolic form of aminopeptidase P from Drosophila melanogaster: molecular cloning and characterization (2002), J. Biochem., 131, 445-452.
[Hauser 2001] Hauser, F.; Strassner, J.; Schaller, A. Cloning, expression, and characterization of tomato (Lycopersicon esculentum) aminopeptidase P (2001), J. Biol. Chem., 276, 31732-31737.
[Kim 2000] Kim, K.S.; Kumar, S.; Simmons, W.H.; Brown, N.J. Inhibition of aminopeptidase P potentiates wheal response to bradykinin in angiotensin-converting enzyme inhibitor-treated humans (2000), J. Pharmacol. Exp. Ther., 292, 295-298.
[Adam 2002] Adam, A.; Cugno, M.; Molinaro, G.; Perez, M.; Lepage, Y.; Agostoni, A. Aminopeptidase P in individuals with a history of angio-oedema on ACE inhibitors (2002), Lancet, 359, 2088-2089.
[Lee 2006] Lee, H.S.; Kim, Y.J.; Bae, S.S.; Jeon, J.H.; Lim, J.K.; Jeong, B.C.; Kang, S.G.; Lee, J.H. Cloning, expression, and characterization of aminopeptidase P from the hyperthermophilic archaeon Thermococcus sp. strain NA1 (2006), Appl. Environ. Microbiol., 72, 1886-1890.
[Molinaro 2005] Molinaro, G.; Carmona, A.K.; Juliano, M.A.; Juliano, L.; Malitskaya, E.; Yessine, M.A.; Chagnon, M.; Lepage, Y.; Simmons, W.H.; Boileau, G.; Adam, A. Human recombinant membrane-bound aminopeptidase P: production of a soluble form and characterization using novel, internally quenched fluorescent substrates (2005), Biochem. J., 385, 389-397.
[Jao 2006] Jao, S.C.; Huang, L.F.; Hwang, S.M.; Li, W.S. Tyrosine 387 and arginine 404 are critical in the hydrolytic mechanism of Escherichia coli aminopeptidase P (2006), Biochemistry, 45, 1547-1553.
[Graham 2006] Graham, S.C.; Lilley, P.E.; Lee, M.; Schaeffer, P.M.; Kralicek, A.V.; Dixon, N.E.; Guss, J.M. Kinetic and crystallographic analysis of mutant Escherichia coli aminopeptidase P: insights into substrate recognition and the mechanism of catalysis (2006), Biochemistry, 45, 964-975.
[Stockel-Maschek 2005] Stockel-Maschek, A.; Stiebitz, B.; Koelsch, R.; Neubert, K. Novel 3-amino-2-hydroxy acids containing protease inhibitors. Part 1: Synthesis and kinetic characterization as aminopeptidase P inhibitors (2005), Bioorg. Med. Chem., 13, 4806-4820.
[Sakamoto 2005] Sakamoto, K.; Sugimoto, K.; Sudoh, T.; Fujimura, A. Different effects of imidapril and enalapril on aminopeptidase P activity in the mouse trachea (2005), Hypertens. Res., 28, 243-247.
[Zheng 2005] Zheng, Y.; Roberts, R.J.; Kasif, S.; Guan, C. Characterization of two new aminopeptidases in Escherichia coli (2005), J. Bacteriol., 187, 3671-3677.
[Graham 2008] Graham, S.C.; Guss, J.M. Complexes of mutants of Escherichia coli aminopeptidase P and the tripeptide substrate ValProLeu (2008), Arch. Biochem. Biophys., 469, 200-208.
[Dalal 2007] Dalal, S.; Klemba, M. Roles for two aminopeptidases in vacuolar hemoglobin catabolism in Plasmodium falciparum (2007), J. Biol. Chem., 282, 35978-35987.
[Arima 2008] Arima, J.; Uesugi, Y.; Iwabuchi, M.; Hatanaka, T. Streptomyces aminopeptidase P: biochemical characterization and insight into the roles of its N-terminal domain (2008), Protein Eng. Des. Sel., 21, 45-53.
[Duan 2009] Duan, Q.L.; Binkley, K.; Rouleau, G.A. Genetic analysis of Factor XII and bradykinin catabolic enzymes in a family with estrogen-dependent inherited angioedema (2009), J. Allergy Clin. Immunol., 123, 906-910.
[Li 2008] Li, X.; Lou, Z.; Li, X.; Zhou, W.; Ma, M.; Cao, Y.; Geng, Y.; Bartlam, M.; Zhang, X.C.; Rao, Z. Structure of human cytosolic X-prolyl aminopeptidase: a double Mn(II)-dependent dimeric enzyme with a novel three-domain subunit (2008), J. Biol. Chem., 283, 22858-22866.
[La Corte 2008] La Corte, A.L.; Carter, A.M.; Turner, A.J.; Grant, P.J.; Hooper, N.M. The bradykinin-degrading aminopeptidase P is increased in women taking the oral contraceptive pill (2008), J. Renin Angiotensin Aldosterone Syst., 9, 221-225.
[Doria 2008] Doria, C.; Elia, E.S.; Kang, Y.; Adam, A.; Desormeaux, A.; Ramirez, C.; Frank, A.; di Francesco, F.; Herman, J.H. Acute hypotensive transfusion reaction during liver transplantation in a patient on angiotensin converting enzyme inhibitors from low aminopeptidase P activity (2008), Liver Transpl., 14, 684-687.
[Ragheb 2009] Ragheb, D.; Bompiani, K.; Dalal, S.; Klemba, M. Evidence for catalytic roles for Plasmodium falciparum aminopeptidase P in the food vacuole and cytosol (2009), J. Biol. Chem., 284, 24806-24815.
[OToole 2010] OToole, J.F.; Liu, Y.; Davis, E.E.; Westlake, C.J.; Attanasio, M.; Otto, E.A.; Seelow, D.; Nurnberg, G.; Becker, C.; Nuutinen, M.; Kaerppae, M.; Ignatius, J.; Uusimaa, J.; Pakanen, S.; Jaakkola, E.; van den Heuvel, L.P.; Fehrenbach, H.; Wiggins, R.; Goyal, M.; Zhou, W.; Wolf, M.T.; Wise, E.; Helou, J.; A, A.l. Individuals with mutations in XPNPEP3, which encodes a mitochondrial protein, develop a nephronophthisis-like nephropathy (2010), J. Clin. Invest., 120, 791-802.
[Chrastina 2010] Chrastina, A.; Valadon, P.; Massey, K.A.; Schnitzer, J.E. Lung Vascular Targeting Using Antibody to Aminopeptidase P: CT-SPECT Imaging, Biodistribution and Pharmacokinetic Analysis (2010), J. Vasc. Res., 47, 531-543.
[Nandan 2014] Nandan, A.S.; Nampoothiri, K.M. Unveiling aminopeptidase P from Streptomyces lavendulae: molecular cloning, expression and biochemical characterization (2014), Enzyme Microb. Technol., 55, 7-13.
[Drinkwater 2016] Drinkwater, N.; Sivaraman, K.K.; Bamert, R.S.; Rut, W.; Mohamed, K.; Vinh, N.B.; Scammells, P.J.; Drag, M.; McGowan, S. Structure and substrate fingerprint of aminopeptidase P from Plasmodium falciparum (2016), Biochem. J., 473, 3189-3204 .
[Cordova 2016] Cordova, A.; Woodrick, J.; Grindrod, S.; Zhang, L.; Saygideger-Kont, Y.; Wang, K.; DeVito, S.; Daniele, S.G.; Paige, M.; Brown, M.L. Aminopeptidase P mediated targeting for breast tissue specific conjugate delivery (2016), Bioconjug. Chem., 27, 1981-1990 .
[Banu 2015] Banu, S.K.; Stanley, J.A.; Sivakumar, K.K.; Arosh, J.A.; Barhoumi, R.; Burghardt, R.C. Identifying a novel role for X-prolyl aminopeptidase (Xpnpep) 2 in CrVI-induced adverse effects on germ cell nest breakdown and follicle development in rats (2015), Biol. Reprod., 92, 67 .
[Baik 2018] Baik, A.S.; Mironov, K.S.; Arkhipov, D.V.; Piotrovskii, M.S.; Pojidaeva, E.S. Characterization of aminopeptidase P from the unicellular cyanobacterium Synechocystis sp. PCC6803 (2018), Dokl. Biochem. Biophys., 481, 190-194 .
[Singh 2019] Singh, R.; Goyal, V.D.; Kumar, A.; Sabharwal, N.S.; Makde, R.D. Crystal structures and biochemical analyses of intermediate cleavage peptidase role of dynamics in enzymatic function (2019), FEBS Lett., 593, 443-454 .
[Iyer 2015] Iyer, S.; La-Borde, P.J.; Payne, K.A.; Parsons, M.R.; Turner, A.J.; Isaac, R.E.; Acharya, K.R. Crystal structure of X-prolyl aminopeptidase from Caenorhabditis elegans A cytosolic enzyme with a di-nuclear active site (2015), FEBS open bio, 5, 292-302 .
[Giannoglou 2018] Giannoglou, M.; Alexandrakis, Z.; Stavros, P.; Katsaros, G.; Katapodis, P.; Nounesis, G.; Taoukis, P. Effect of high pressure on structural modifications and enzymatic activity of a purified X-prolyl dipeptidyl aminopeptidase from Streptococcus thermophilus (2018), Food Chem., 248, 304-311 .
[Peng 2017] Peng, C.T.; Liu, L.; Li, C.C.; He, L.H.; Li, T.; Shen, Y.L.; Gao, C.; Wang, N.Y.; Xia, Y.; Zhu, Y.B.; Song, Y.J.; Lei, Q.; Yu, L.T.; Bao, R. Structure-function relationship of aminopeptidase P from Pseudomonas aeruginosa (2017), Front. Microbiol., 8, 2385 .
[Matsushita-Morita 2017] Matsushita-Morita, M.; Tada, S.; Suzuki, S.; Hattori, R.; Kusumoto, K.I. Enzymatic characterization of a novel Xaa-Pro aminopeptidase XpmA from Aspergillus oryzae expressed in Escherichia coli (2017), J. Biosci. Bioeng., 124, 534-541 .
[Arreola 2018] Arreola, R.; Villalpando, J.L.; Puente-Rivera, J.; Morales-Montor, J.; Rudino-Pinera, E.; Alvarez-Sanchez, M.E. Trichomonas vaginalis metalloproteinase TvMP50 is a monomeric aminopeptidase P-like enzyme (2018), Mol. Biotechnol., 60, 563-575 .
[Drendel 2017] Drendel, V.; Heckelmann, B.; Chen, C.Y.; Weisser, J.; Espadas, G.; Schell, C.; Sabido, E.; Werner, M.; Jilg, C.A.; Schilling, O. Proteome profiling of clear cell renal cell carcinoma in von Hippel-Lindau patients highlights upregulation of Xaa-Pro aminopeptidase-1, an anti-proliferative and anti-migratory exoprotease (2017), Oncotarget, 8, 100066-100078 .
[Yang 2016] Yang, M.; Zheng, J.; Jia, H.; Song, M. Functional characterization of X-prolyl aminopeptidase from Toxoplasma gondii (2016), Parasitology, 143, 1443-1449 .
[Chang 2018] Chang, H.C.; Kung, C.C.; Chang, T.T.; Jao, S.C.; Hsu, Y.T.; Li, W.S. Investigation of the proton relay system operative in human cystosolic aminopeptidase P (2018), PLoS ONE, 13, e0190816 .
[Are 2018] Are, V.; Kumar, A.; Goyal, V.; Gotad, S.; Ghosh, B.; Gadre, R.; Jamdar, S.; Makde, R. Structures and activities of widely conserved small prokaryotic aminopeptidases-P clarify classification of M24B peptidases (2018), Proteins, 87, 212-225 .